4p16.3 copy number variation
Homo sapiens pathway, WikiPathways WP5365
Classified as: disease pathway; disease of mental health

The Wolf-Hirschhorn syndrome is a rare genetic disorder caused by a microdeletion in the chromosomal region 4p16.3. Typical symptoms are a distinct facial morphology, intellectual disability, psychiatric disorders, seizures, and heart defects. The chromosomal position chr4:1,552,030-2,091,303 (GCRh37) was taken from Kirov et al. 2014 and literature cited there (10.1016/j.biopsych.2013.07.022).

Steps of the pathway:
- FGF2 binds FGFR3
- FGFR3 -> Chondrocyte proliferation, differentiation, and apoptosis
- chr4:1,552,030 -> chr4:2,091,303
- C4orf48 (NICOL1) -> Function unknown Possibly involved in neurodevelopment (PMID 21287218)
- FAM53A => May play an important role in neural development but details unknown
- SLBP binds ERI1 (PMID 23329046)
- TACC3 binds CKAP5:CLTCL1:TACC3 complex (PMID 21297582, 23532825)
- CKAP5:CLTCL1:TACC3 complex -> Stabilization of the kinetochore fibers of the mitotic spindle (PMID 21297582, 23532825)
- TMEM129 binds UBE2J2:TMEM129 complex (PMID 24807418)
- UBE2J2:TMEM129 complex -> Protein degradation (PMID 24807418)
- NAT8L (ASPNAT) -| Methamphetamine (PMID 20385109)
- Methamphetamine -| Dopamine uptake (PMID 20385109)
- POLN -> Error-prone DNA polymerase that often misincorporates dT regardless of template sequence (PMID 25775266)
- NSD2 -> Plays an essential role in adipogenesis, by regulating expression of genes involved in pre-adipocyte differentiation (PMID 29728617)
- SCARNA22 -> Function unknown
- NELFA binds NELFCD:NELFE:NELF negative elongation factor complex:NELFB:NELFA complex (PMID 10199401, 12563561, 12612062)
- NELFCD:NELFE:NELF negative elongation factor complex:NELFB:NELFA complex -| RNA polymerase II elongation of transcription (PMID 12612062, 12563561, 10199401)
- MIR943 -> Function unknown
- BCS1L stimulates LETM1 (PMID 18628306)
- H3F3A (H3-3A) => H3F3A (H3-3A) (catalysed by NSD2; PMID 27571355, 22099308, 19808676, 29728617, 33941880)
- Core histone H2A/H2B/H3/H4 RNA drives transcription or translation of Core histone H2A/H2B/H3/H4 (requires SLBP; PMID 8957003, 9049306, 12588979)
- Linker histone H1 and H5 family RNA drives transcription or translation of Linker histone H1 and H5 family (requires SLBP; PMID 8957003, 9049306, 12588979)
- PLCG1 => PLCG1 (catalysed by FGFR3)
- PLCG1 stimulates Inositol 1,4,5-trisphosphate
- CBL => CBL (catalysed by FGFR3)
- (Acetyl-CoA, L-aspartate) => N-acetyl-L-aspartate (catalysed by NAT8L (ASPNAT); Rhea 14165; PMID 19524112, 19807691, 20385109)
- FRS2 => FRS2 (catalysed by FGFR3)
- FRS2 stimulates (GRB2, SOS1, PIK3R1, GAB1)
- FRS2 stimulates [PI3K-AKT1 signaling pathway]
- FRS2 stimulates (MAPK3, MAPK1)
- Ca²⁺ [mitochondria] => Ca²⁺ (catalysed by LETM1)
- proton -> proton [mitochondria] (catalysed by LETM1; PMID 19797662, 24344246, 29123128)
- (K⁺, proton) => (K⁺, proton) (catalysed by LETM1; PMID 24898248, 36055214, 36321428)

Gene products (32): SCARNA22, NELFA, CKAP5, H3-3A, NELFCD, NELFE, FGF2, FAM53A, CBL, MAPK3, ERI1, TACC3, CLTCL1, NSD2, ASPNAT, SLBP, NELFB, TMEM129, MIR943, NICOL1, POLN, FGFR3, UBE2J2, BCS1L, MAPK1, LETM1, FRS2, PLCG1, GRB2, SOS1, PIK3R1, GAB1

Small molecules: N-acetyl-L-aspartate, Ca²⁺, Acetyl-CoA, L-aspartate, proton, K⁺, Methamphetamine, Inositol 1,4,5-trisphosphate

Linked pathways: PI3K-AKT1 signaling pathway
Diagram labels: LEGEND; Conversion; Stimulation; Catalysis; Binding; Inhibition; Phosphorylated; Methylated
References:
- Ariyannur PS et al. (2010) Methamphetamine-induced neuronal protein NAT8Lis the NAA biosynthetic enzyme: implications for specialized acetyl coenzyme A metabolism in the CNS. Brain Res. PMID 20385109
- Tan D et al. (2013) Structure of histone mRNA stem-loop, human stem-loop binding protein, and 3'hExo ternary complex. Science. PMID 23329046
- van de Weijer ML et al. (2014) A high-coverage shRNA screen identifies TMEM129 as an E3 ligase involved in ER-associated protein degradation. Nat Commun. PMID 24807418
- Tamai S et al. (2008) Characterization of the mitochondrial protein LETM1, which maintains the mitochondrial tubular shapes and interacts with the AAA-ATPase BCS1L. J Cell Sci. PMID 18628306
- Wang ZF et al. (1996) The protein that binds the 3' end of histone mRNA: a novel RNA-binding protein required for histone pre-mRNA processing. Genes Dev. PMID 8957003
- Zanoni P et al. (2021) Loss-of-function and missense variants in NSD2 cause decreased methylation activity and are associated with a distinct developmental phenotype. Genet Med. PMID 33941880
- Li Y et al. (2009) The target of the NSD family of histone lysine methyltransferases depends on the nature of the substrate. J Biol Chem. PMID 19808676
- Yamaguchi Y et al. (1999) NELF, a multisubunit complex containing RD, cooperates with DSIF to repress RNA polymerase II elongation. Cell. PMID 10199401
- Zollino M et al. (2003) Mapping the Wolf-Hirschhorn syndrome phenotype outside the currently accepted WHS critical region and defining a new critical region, WHSCR-2. Am J Hum Genet. PMID 12563561
- Cheeseman LP et al. (2013) Specific removal of TACC3-ch-TOG-clathrin at metaphase deregulates kinetochore fiber tension. J Cell Sci. PMID 23532825
- Kuo AJ et al. (2011) NSD2 links dimethylation of histone H3 at lysine 36 to oncogenic programming. Mol Cell. PMID 22099308
- Arun P et al. (2009) Evidence for mitochondrial and cytoplasmic N-acetylaspartate synthesis in SH-SY5Y neuroblastoma cells. Neurochem Int. PMID 19524112
- Huang E et al. (2017) PINK1-mediated phosphorylation of LETM1 regulates mitochondrial calcium transport and protects neurons against mitochondrial stress. Nat Commun. PMID 29123128
- Jiang D et al. (2009) Genome-wide RNAi screen identifies Letm1 as a mitochondrial Ca2+/H+ antiporter. Science. PMID 19797662
- Endele S et al. (2011) C4ORF48, a gene from the Wolf-Hirschhorn syndrome critical region, encodes a putative neuropeptide and is expressed during neocortex and cerebellar development. Neurogenetics. PMID 21287218
- Austin S et al. (2022) TMBIM5 is the Ca(2+) /H(+) antiporter of mammalian mitochondria. EMBO Rep. PMID 36321428
- Zhuang L et al. (2018) Depletion of Nsd2-mediated histone H3K36 methylation impairs adipose tissue development and function. Nat Commun. PMID 29728617
- Martin F et al. (1997) The gene for histone RNA hairpin binding protein is located on human chromosome 4 and encodes a novel type of RNA binding protein. EMBO J. PMID 9049306
- Zheng L et al. (2003) Phosphorylation of stem-loop binding protein (SLBP) on two threonines triggers degradation of SLBP, the sole cell cycle-regulated factor required for regulation of histone mRNA processing, at the end of S phase. Mol Cell Biol. PMID 12588979
- Kaiyrzhanov R et al. (2022) Bi-allelic LETM1 variants perturb mitochondrial ion homeostasis leading to a clinical spectrum with predominant nervous system involvement. Am J Hum Genet. PMID 36055214
- De Marchi U et al. (2014) NCLX protein, but not LETM1, mediates mitochondrial Ca2+ extrusion, thereby limiting Ca2+-induced NAD(P)H production and modulating matrix redox state. J Biol Chem. PMID 24898248
- Tsai MF et al. (2014) Functional reconstitution of the mitochondrial Ca2+/H+ antiporter Letm1. J Gen Physiol. PMID 24344246
- Lee YS et al. (2015) How a homolog of high-fidelity replicases conducts mutagenic DNA synthesis. Nat Struct Mol Biol. PMID 25775266
- Narita T et al. (2003) Human transcription elongation factor NELF: identification of novel subunits and reconstitution of the functionally active complex. Mol Cell Biol. PMID 12612062
- Booth DG et al. (2011) A TACC3/ch-TOG/clathrin complex stabilises kinetochore fibres by inter-microtubule bridging. EMBO J. PMID 21297582
- Wiame E et al. (2009) Molecular identification of aspartate N-acetyltransferase and its mutation in hypoacetylaspartia. Biochem J. PMID 19807691
- Tisi D et al. (2016) Structure of the Epigenetic Oncogene MMSET and Inhibition by N-Alkyl Sinefungin Derivatives. ACS Chem Biol. PMID 27571355